A, Differential expression of proteins involved in glycolysis and TCA cycle
Proteomic Cornerstones of Hematopoietic Stem Cell Differentiation: Distinct Signatures of Multipotent Progenitors and Myeloid Committed Cells. Daniel Klimmeck, et al. Mol Cell Proteomics. 2012 Aug;11(8):286-302. PMC3412962, F4

A, Differential expression of proteins involved in glycolysis and TCA cycle. A pathway map was built based on Metacore GeneGO pathway maps of glycolysis and glyconeogenesis. Proteins higher expressed in LS+K cells are shown in red and proteins higher expressed in LS−K cells are shown in blue. Quantified but not significantly differentially expressed proteins (p > 0.05) are shown in gray. B, Peptide ratios for unique peptides of isoforms of hexokinase. Average values from two or three replicates are shown. C, Peptide ratios for unique peptides of subunits of lactate dehydrogenase. Average values from two or three replicates are shown. D, Peptide ratios for unique peptides of isoforms of pyruvate kinase. Average values from two or three replicates are shown.

Text mining of the figure suggests these Homo sapiens genes: LDHA, LDHD, DLAT, LDHB, PLAA
